Asf1b (MGI:MGI:1914179)
GO-CAM causal activity model. Organism: Mus musculus.

Annotated activities:
- Asf1b has histone binding [direct assay: PMID 12842904]
- Asf1b acts causally upstream of or within blastocyst hatching [mutant phenotype: PMID 27869233]
- Asf1b acts causally upstream of or within nucleosome assembly [direct assay: PMID 12842904]
Other statements:
- Asf1b (located in chromatin) [direct assay: PMID 12842904]